Compound: Angiotensin (1-9)
KEGG compound C15851

Properties
- Formula: C56H78N16O13
- Exact mass: 1182.5934
- Mol weight: 1183.32
- Sequence: Asp Arg Val Tyr Ile His Pro Phe His
- Type: Peptide
- Organism: Homo sapiens

Pathways
- Renin-angiotensin system (map04614)

Classification
- Bioactive peptides > Cardiovascular peptides > Angiotensin

Cross-references
- PubChem: 47205171
- ChEBI: 80128
- NIKKAJI: J401.528B
